Ybx2 (MGI:MGI:1096372)
GO-CAM causal activity model. Organism: Mus musculus.

Annotated activities:
- Ybx2 has chromatin binding [direct assay: PMID 15665108]
- Ybx2 has lipid binding [direct assay: PMID 15665108]
- Ybx2 has mRNA 3'-UTR binding [direct assay: PMID 10772793]
- Ybx2 has mRNA binding [direct assay: PMID 15665108]
- Ybx2 has mRNA binding; input Acr [direct assay: PMID 17035640]
- Ybx2 has mRNA binding; input Prm1 [direct assay: PMID 12648488]
- Ybx2 has mRNA binding; input Ybx3 [direct assay: PMID 17035640]
- Ybx2 acts causally upstream of or within mRNA stabilization (occurs in testis; occurs in spermatocyte) [mutant phenotype: PMID 17035640]
- Ybx2 acts causally upstream of or within negative regulation of binding [mutant phenotype: PMID 17035640]
- Ybx2 acts causally upstream of or within spermatid development (occurs in testis; occurs in spermatid) [mutant phenotype: PMID 15824319]
- Ybx2 acts causally upstream of or within spermatid development (occurs in spermatid) [mutant phenotype: PMID 17035640]
- Ybx2 acts causally upstream of or within oogenesis (occurs in ovary) [mutant phenotype: PMID 15824319]
- Ybx2 acts causally upstream of or within negative regulation of translation [direct assay: PMID 15665108]
- Ybx2 has ribonucleoprotein complex binding [direct assay: PMID 17035640]
- Ybx2 has translation regulator activity [direct assay: PMID 12297523]
Other statements:
- Ybx2 (located in cytoplasm (part of oocyte)) [direct assay: PMID 12648488]
- Ybx2 (located in cytoplasm) [direct assay: PMID 11566752]
- Ybx2 (part of obsolete polysome) [direct assay: PMID 17035640]
- Ybx2 (part of ribonucleoprotein complex) [direct assay: PMID 15665108]